Reaction: 2 oxidized [2Fe-2S]-[ferredoxin] + 3-methylbenzyl alcohol + H2O = 2 reduced [2Fe-2S]-[ferredoxin] + m-xylene + O2
Not balanced or not checked.

The same reaction in each source database:
- Rhea: m-xylene + 2 reduced [2Fe-2S]-[ferredoxin] + O2 + 2 H(+) = 3-methylbenzyl alcohol + 2 oxidized [2Fe-2S]-[ferredoxin] + H2O

Names: toluene methyl-monooxygenase
EC numbers: 1.14.15.26 (toluene methyl-monooxygenase)
Source identifiers: Rhea 51600
MetaNetX MNXR169716
